Pathway: protoporphyrin-IX biosynthesis
Organism: Granulibacter bethesdensis (strain ATCC BAA-1260 / CGDNIH1)

Class: Porphyrin-containing compound metabolism

Sub-pathway: coproporphyrinogen-III from 5-aminolevulinate
Step 4 of 4: Uroporphyrinogen decarboxylase, gene hemE (GbCGDNIH1_0002), UniProt Q0BWA2, EC 4.1.1.37
  uroporphyrinogen III + 4 H(+) = coproporphyrinogen III + 4 CO2 [RHEA:19865]
  Location: Cytoplasm
  Evidence for the pathway: by sequence model
